L 748,337
Homo sapiens, Comparative Toxicogenomics Database, MeSH C120576

Interactions in context:
- L 748,337 binds to and results in decreased activity of ADRB3 protein (PMID 16022967)
- L 748,337 inhibits the reaction [Isoproterenol results in increased activity of ADRB3 protein] (PMID 18820136)
